Class: enzyme

Members:
1. Endothelial NOS: NOS3 (nitric oxide synthase 3)
2. Inducible NOS: NOS2 (nitric oxide synthase 2)
3. Neuronal NOS: NOS1 (nitric oxide synthase 1)

Target family: Nitric oxide synthases